leinamycin biosynthesis intermediate 1 (cpd48801) in ModelSEED biochemistry

formula C33H49N5O11PR2S2, charge 1; SMILES *[NH2+][C@@H](COP(=O)([O-])OCC(C)(C)[C@@H](O)C(=O)NCCC(=O)NCCSC(=O)CC(=O)CC/C(C)=C/CC(=O)/C=C/C=C\c1csc([C@H](C)[NH3+])n1)C(*)=O

Synonyms: (6E,10E,12Z)-13-{2-[(1S)-1-aminoethyl]-1,3-thiazol-4-yl}-6-methyl-3,9-dioxotrideca-6,10,12-trienoyl-[LnmJ polyketide synthase]

MetaCyc LNM-biosynthesis-intermediate-1

Formed in:
- 4 NADPH + 6 H+ + 6 Malonyl-CoA + CPD-12087 + Polyketide-ACP-Proteins + a D-alanyl-[D-alanyl carrier protein] + an S-adenosyl-L-methionine-[ S-adenosyl-L-methionyl-carrier protein] <=> 4 H2O + 4 NADP + 6 CoA + 6 CO2 + S-Adenosyl-homocysteine + 3 [peptidyl-carrier protein] group + leinamycin biosynthesis intermediate 1 (rxn59448)
Consumed in:
- H2O + Propanoyl-ACP + leinamycin biosynthesis intermediate 1 <=> H+ + ACP + leinamycin biosynthesis intermediate 2 (rxn57814)